Published model iMA945: genome-scale metabolic model of an organism that the file does not name

The model has 2300 reactions, 1714 metabolites and 0 genes. Metabolites by compartment: cytoplasm 937, periplasm 445, extracellular 330, no Compartment 2.
The model file names no subsystems; reactions are grouped by the subsystem or pathway that their identifiers have in BiGG, VMH, KEGG or MetaCyc, so a group may be only a fragment of its pathway.

Subsystems (reactions, genes):
- Transport, Inner Membrane: 270, 0
- Transport, Outer Membrane Porin: 247, 0
- Glycerophospholipid metabolism: 214, 0
- Exchange and demand reactions: 180, 0
- Exchange/demand reaction: 155, 0
- Cofactor and Prosthetic Group Biosynthesis: 150, 0
- Alternate Carbon Metabolism: 130, 0
- Cell Envelope Biosynthesis: 125, 0
- Nucleotide Salvage Pathway: 121, 0
- Inorganic Ion Transport and Metabolism: 88, 0
- Transport: 62, 0
- Reactions with no subsystem: 50, 0
- Lipopolysaccharide Biosynthesis / Recycling: 47, 0
- Oxidative Phosphorylation: 44, 0
- Arginine and proline metabolism: 40, 0
- Transport, Outer Membrane: 37, 0
- Murein Recycling: 30, 0
- Membrane Lipid Metabolism: 23, 0
- Purine and Pyrimidine Biosynthesis: 23, 0
- Tyrosine, Tryptophan, and Phenylalanine Metabolism: 20, 0
- Glycolysis / Gluconeogenesis: 19, 0
- tRNA charging: 17, 0
- Threonine and Lysine Metabolism: 16, 0
- Valine, leucine, and isoleucine metabolism: 15, 0
- Murein Biosynthesis: 14, 0
- Cysteine Metabolism: 12, 0
- Methionine Metabolism: 12, 0
- Glycine and Serine Metabolism: 12, 0
- Citric Acid Cycle: 11, 0
- Tyrosine metabolism: 11, 0
- Nitrogen metabolism: 10, 0
- Histidine metabolism: 10, 0
- Pentose phosphate pathway: 10, 0
- Alanine and Aspartate Metabolism: 8, 0
- Pyruvate metabolism: 7, 0
- Folate Metabolism: 7, 0
- Anaplerotic Reactions: 7, 0
- Methylglyoxal Metabolism: 5, 0
- Glutamate metabolism: 5, 0
- Transport, periplasmatic: 4, 0
- Glyoxylate Metabolism: 4, 0
- Inositol phosphate metabolism: 3, 0
- Biomass and maintenance functions: 2, 0
- ROS Detoxification: 2, 0
- Respiration: 2, 0
- Phenylalanine metabolism: 2, 0
- Glycine, serine, alanine, and threonine metabolism: 2, 0
- Alternate Carbon: 1, 0
- Sulfite metabolism: 1, 0
- Butanoate metabolism: 1, 0
- Fatty acid oxidation: 1, 0
- Ubiquinone and other terpenoid-quinone biosynthesis: 1, 0
- Central Metabolism: 1, 0
- Propanoate metabolism: 1, 0
- Inositol Metabolism: 1, 0
- Purine synthesis: 1, 0
- Cysteine and methionine metabolism: 1, 0
- 4-hydroxyphenylacetate degradation: 1, 0
- Selenoamino acid metabolism: 1, 0
- Sulfur metabolism: 1, 0
- Cofactor and Prosthetic Group Metabolism: 1, 0
- Nucleotides and nucleic acids: 1, 0

Biomass reaction Biomass: 0.000223 10fthf [cytoplasm] + 0.000223 2ohph [cytoplasm] + 0.5137 ala-L [cytoplasm] + 0.000223 amet [cytoplasm] + 0.2958 arg-L [cytoplasm] + 0.2411 asn-L [cytoplasm] + 0.2411 asp-L [cytoplasm] + 59.984 atp [cytoplasm] + 0.004737 ca2 [cytoplasm] + 0.004737 cl [cytoplasm] + 0.000576 coa [cytoplasm] + 0.003158 cobalt2 [cytoplasm] + 0.1335 ctp [cytoplasm] + 0.003158 cu2 [cytoplasm] + 0.09158 cys-L [cytoplasm] + 0.02617 datp [cytoplasm] + 0.02702 dctp [cytoplasm] + 0.02702 dgtp [cytoplasm] + 0.02617 dttp [cytoplasm] + 0.000223 fad [cytoplasm] + 0.007106 fe2 [cytoplasm] + 0.007106 fe3 [cytoplasm] + 0.2632 gln-L [cytoplasm] + 0.2632 glu-L [cytoplasm] + 0.6126 gly [cytoplasm] + 0.2151 gtp [cytoplasm] + 54.462 h2o [cytoplasm] + 0.09474 his-L [cytoplasm] + 0.2905 ile-L [cytoplasm] + 0.1776 k [cytoplasm] + 0.01945 kdo2lipid4 [extracellular] + 0.4505 leu-L [cytoplasm] + 0.3432 lys-L [cytoplasm] + 0.1537 met-L [cytoplasm] + 0.007895 mg2 [cytoplasm] + 0.000223 mlthf [cytoplasm] + 0.003158 mn2 [cytoplasm] + 0.003158 mobd [cytoplasm] + 0.01389 murein5px4p [periplasm] + 0.001831 nad [cytoplasm] + 0.000447 nadp [cytoplasm] + 0.011843 nh4 [cytoplasm] + 0.02233 pe160 [cytoplasm] + 0.04148 pe160 [periplasm] + 0.02632 pe161 [cytoplasm] + 0.04889 pe161 [periplasm] + 0.1759 phe-L [cytoplasm] + 0.000223 pheme [cytoplasm] + 0.2211 pro-L [cytoplasm] + 0.000223 pydx5p [cytoplasm] + 0.000223 ribflv [cytoplasm] + 0.2158 ser-L [cytoplasm] + 0.000223 sheme [cytoplasm] + 0.003948 so4 [cytoplasm] + 0.000223 thf [cytoplasm] + 0.000223 thmpp [cytoplasm] + 0.2537 thr-L [cytoplasm] + 0.05684 trp-L [cytoplasm] + 0.1379 tyr-L [cytoplasm] + 5.5e-05 udcpdp [cytoplasm] + 0.1441 utp [cytoplasm] + 0.4232 val-L [cytoplasm] + 0.003158 zn2 [cytoplasm] => 59.81 adp [cytoplasm] + 59.81 h [cytoplasm] + 59.806 pi [cytoplasm] + 0.7739 ppi [cytoplasm]